MNXR120783: reaction in the MetaNetX namespace

Reaction: a holo mycolipanoic acid synthase (MNXM162917) + C27-mycolipanoate (MNXM164622) + H(+) (MNXM1) = C27-mycolipanoyl-[mycolipanoic acid synthase] (MNXM164623) + H2O (WATER)
Mass and charge balanced.
EC numbers: 3.1.2.M3

The same reaction in each source database:
- MetaCyc RXN-17255: C27-mycolipanoyl-[mycolipanoic acid synthase] + H2O = C27-mycolipanoate + a holo mycolipanoic acid synthase + H+
